Compound: Calicheamicin alpha3(I)
KEGG compound C21342

[Properties]
Formula: C47H59IN2O19S4
Exact mass: 1210.1640
Mol weight: 1211.15

[Reactions]
dTDP-4-ethylamino-3-O-methyl-2,4-dideoxy-L-threo-pentopyranose + Calicheamicin alpha3(I) <=> dTDP + Calicheamicin gamma(1)I (R11421, EC 2.4.2.-)
dTDP-3-O-methyl-beta-L-rhamnose + Calicheamicin PsAg <=> dTDP + Calicheamicin alpha3(I) (R11423, EC 2.4.1.-)

[Pathways]
Biosynthesis of enediyne antibiotics (map01059)
Metabolic pathways (map01100)
Biosynthesis of secondary metabolites (map01110)

[Modules]
Calicheamicin biosynthesis, calicheamicinone => calicheamicin (M00833)

[Cross-references]
PubChem: 319902581
PDB-CCD: CLJ[PDBj]
